7,8-dihydroneopterin triphosphate biosynthesis in Burkholderia pseudomallei (strain K96243)

Class: Cofactor biosynthesis

Sub-pathway: 7,8-dihydroneopterin triphosphate from GTP
Step 1 of 1: GTP cyclohydrolase FolE2, gene folE2 (BPSS1761), UniProt Q63JF5, EC 3.5.4.16
  GTP + H2O = 7,8-dihydroneopterin 3'-triphosphate + formate + H(+) [RHEA:17473]
  Evidence for the pathway: by sequence model
